L-lysine biosynthesis via DAP pathway in Ehrlichia canis (strain Jake)

Class: Amino-acid biosynthesis

Sub-pathway: (S)-tetrahydrodipicolinate from L-aspartate
Step 3 of 4: 4-hydroxy-tetrahydrodipicolinate synthase, gene dapA (Ecaj_0257), UniProt Q3YSK1, EC 4.3.3.7
  L-aspartate 4-semialdehyde + pyruvate = (2S,4S)-4-hydroxy-2,3,4,5-tetrahydrodipicolinate + H2O + H(+) [RHEA:34171]
  Location: Cytoplasm
  Evidence for the pathway: by sequence model
Step 4 of 4: 4-hydroxy-tetrahydrodipicolinate reductase, gene dapB (Ecaj_0579), UniProt Q3YRP2, EC 1.17.1.8
  (S)-2,3,4,5-tetrahydrodipicolinate + NAD(+) + H2O = (2S,4S)-4-hydroxy-2,3,4,5-tetrahydrodipicolinate + NADH + H(+) [RHEA:35323]
  (S)-2,3,4,5-tetrahydrodipicolinate + NADP(+) + H2O = (2S,4S)-4-hydroxy-2,3,4,5-tetrahydrodipicolinate + NADPH + H(+) [RHEA:35331]
  Location: Cytoplasm
  Function: Catalyzes the conversion of 4-hydroxy-tetrahydrodipicolinate (HTPA) to tetrahydrodipicolinate.
  Evidence for the pathway: by sequence model

Sub-pathway: LL-2,6-diaminopimelate from (S)-tetrahydrodipicolinate (succinylase route)
Step 3 of 3: Succinyl-diaminopimelate desuccinylase, gene dapE (Ecaj_0094), UniProt Q3YT10, EC 3.5.1.18
  N-succinyl-(2S,6S)-2,6-diaminopimelate + H2O = (2S,6S)-2,6-diaminopimelate + succinate [RHEA:22608]
  Cofactors: Zn(2+), Co(2+)
  Function: Catalyzes the hydrolysis of N-succinyl-L,L-diaminopimelic acid (SDAP), forming succinate and LL-2,6-diaminopimelate (DAP), an intermediate involved in the bacterial biosynthesis of lysine and meso-diaminopimelic acid, an essential component of bacterial cell walls.
  Evidence for the pathway: by sequence model
